ATP8A1 (ATPase, aminophospholipid transporter (APLT), class I, type 8A, member 1)
Signalling relations curated in SPIKE. Organism: Homo sapiens.

Upstream: MYC inhibits (-) ATP8A1 by transcription regulation. MYC putative target genes [Zeller 2006, PMID 17093053]